Target family: Metal-dependent protein phosphatase (PPM) family
Class: enzyme

Members:
- protein phosphatase, Mg2+/Mn2+ dependent 1D: PPM1D (protein phosphatase, Mg2+/Mn2+ dependent 1D)